Regulated entity: CXCR1
Type: protein
Organism: Homo sapiens
Identifier: P25024
Protein name: C-X-C chemokine receptor type 1

Curated causal relations that act on it:
- CXCL8 (Interleukin-8) up-regulates CXCR1 by binding.
  Evidence (PMID 11350788; Homo sapiens): Il-8 activates both the cxcr1 and the cxcr2 on microvascular endothelial cells, using different signal transduction cascades.
- REEP5 (Receptor expression-enhancing protein 5) up-regulates the activity of CXCR1 by binding.
  Evidence (PMID 27966653; Homo sapiens): In this study, we found that CXCR1 interacted with REEP5 and REEP6, but CXCR2 did not. Overexpression of REEP5 and REEP6 enhanced IL-8-stimulated cellular responses through CXCR1, whereas depletion of the proteins led to the downregulation of the responses.